Malonyl-CoA biosynthesis in Staphylococcus aureus (strain JH9)

Class: Lipid metabolism

Sub-pathway: malonyl-CoA from acetyl-CoA
Step 1 of 1: Acetyl-coenzyme A carboxylase carboxyl transferase subunit alpha, gene accA (SaurJH9_1756), UniProt A5ITM3, EC 2.1.3.15
  N(6)-carboxybiotinyl-L-lysyl-[protein] + acetyl-CoA = N(6)-biotinyl-L-lysyl-[protein] + malonyl-CoA [RHEA:54728]
  Location: Cytoplasm
  Evidence for the pathway: by sequence model
Step 1 of 1: Acetyl-coenzyme A carboxylase carboxyl transferase subunit beta, gene accD (SaurJH9_1757), UniProt A5ITM4, EC 2.1.3.15
  N(6)-carboxybiotinyl-L-lysyl-[protein] + acetyl-CoA = N(6)-biotinyl-L-lysyl-[protein] + malonyl-CoA [RHEA:54728]
  Cofactors: Zn(2+)
  Location: Cytoplasm
  Evidence for the pathway: by sequence model
